MNXR145823: Undecaprenyl diphosphate galactose-rhamnose-mannose-abequose Exchange

Reaction: Undecaprenyl diphosphate galactose-rhamnose-mannose-abequose [side 1] = Undecaprenyl diphosphate galactose-rhamnose-mannose-abequose [side 2]
Mass and charge balanced. Transport between compartments.

The same reaction in each source database:
- BiGG EX_udcpo4_e (Undecaprenyl diphosphate galactose-rhamnose-mannose-abequose Exchange): Undecaprenyl diphosphate galactose-rhamnose-mannose-abequose [model boundary] = Undecaprenyl diphosphate galactose-rhamnose-mannose-abequose [extracellular]
- BiGG OAO4t3ex (O-antigen translocase): Undecaprenyl diphosphate galactose-rhamnose-mannose-abequose [extracellular] = Undecaprenyl diphosphate galactose-rhamnose-mannose-abequose [periplasm]
- BiGG OAO4t3pp (O-antigen translocase): Undecaprenyl diphosphate galactose-rhamnose-mannose-abequose [periplasm] = Undecaprenyl diphosphate galactose-rhamnose-mannose-abequose [cytosol]
